NAD(P)H dehydrogenase (quinone) (EC 1.6.5.2): catalytic mechanism

Quinone reductase exists as a dimer of identical subunits, each comprising of 273 amino acids with two identical catalytic sites at equivalent positions. The enzyme catalyses the FAD dependent reduction of quinones. The dimer binds two FAD cofactors which remain non-covalently bound during catalysis. NAD(P)H and NAD(P)+ cycle in and out of the catalytic site. The catalytic domain has the characteristic twisted central parallel beta sheet surrounded on both sides by connecting helices, as found in other flavoproteins.
Reference protein: NAD(P)H dehydrogenase [quinone] 1, NQO1 (P15559) of Homo sapiens (Human)
Reaction: NADH(2-) (CHEBI:57945) + 1,4-benzoquinones (CHEBI:132124) + hydron (CHEBI:15378) => NAD(1-) (CHEBI:57540) + hydroquinones (CHEBI:24646)

Mechanism proposal 1 (rating 3 of 3): The obligatory two-electron reduction is shown here to proceed via two direct hydride transfers. The mechanism has two distinct steps. Firstly, hydride transfer occurs from NAD(P)H to the enzyme-bound flavin followed by the release of NAD(P)+. Secondly, a hydride transfer takes place from the flavin to the quionone followed by the releases of hydroquinone. The mechanism follows a 'ping-pong' kinetic scheme. The binding of the quinone substrate cannot occur until NAD(P)+ is released because the nictotinamide and quninone share the same binding site. This enzyme features two independent, equivalent active sites which are located at opposite ends of the dimer interface. Residues from both monomers line the large active sites which extend from the protein surface to the isoalloxazine rings of the FAD cofactors [PMID:11035252].
Step 1. A hydride ion is transferred from NADH to the FAD cofactor, with concomitant double bond rearrangement.
Step 2. The FADH deprotonates Tyr155, which in turn deprotonates His161.
Step 3. NAD+ is released, followed by binding of the quinine. His161 deprotonates Tyr155, which in turn deprotonates the FADH, resulting in double bond rearrangement and the elimination of a hydride to the quinone.
Step 4. The negatively charged substrate deprotonates His161, which is rapidly re-protonated from the solvent.
Chemical components: native state of cofactor regenerated, overall product formed, native state of enzyme regenerated, hydride transfer, proton relay, aromatic bimolecular nucleophilic addition, native state of cofactor is not regenerated, intermediate formation, cofactor used, aromatic bimolecular elimination, overall reactant used, aromatic unimolecular elimination by the conjugate base, proton transfer
References: Mechanism of NAD(P)H:Quinone reductase: Ab initio studies of reduced flavin (PMID:11340659); The three-dimensional structure of NAD(P)H:quinone reductase, a flavoprotein involved in cancer chemoprotection and chemotherapy: mechanism of the two-electron reduction. (PMID:7568029)

Catalytic residues:
- Gly150 (Gly149 in PDB 1d4a chain A, CATH 3.40.50.360), main-N: electrostatic stabiliser, hydrogen bond donor
- Tyr156 (Tyr155 in PDB 1d4a chain A, CATH 3.40.50.360): electrostatic stabiliser, hydrogen bond acceptor, hydrogen bond donor, proton acceptor, proton donor, proton relay
- His162 (His161 in PDB 1d4a chain A, CATH 3.40.50.360): hydrogen bond acceptor, hydrogen bond donor, proton acceptor, proton donor, proton relay
